# membrane protein MLC1
KEGG ortholog K20070
Symbol: MLC1

## Diseases
  Megaloencephalic leukoencephalopathy with subcortical cysts (H00875)

## Functional classification
  KEGG Orthology (KO) > Brite Hierarchies > Protein families: genetic information processing > Membrane trafficking
  Membrane trafficking > Endocytosis > Lipid raft mediated endocytosis > Caveolin-mediated endocytosis

## Genes in model organisms
  Homo sapiens (human): MLC1
  Mus musculus (house mouse): Mlc1
  Rattus norvegicus (rat): Mlc1
  Danio rerio (zebrafish): mlc1

## Cross-references
  TC: 9.B.129.1

## References
  Lanciotti A et al. Megalencephalic leukoencephalopathy with subcortical cysts protein 1 functionally cooperates with the TRPV4 cation channel to activate the response of astrocytes to osmotic stress: dysregulation by pathological mutations. Hum Mol Genet 21:2166-80 (2012) doi:10.1093/hmg/dds032
  Lanciotti A et al. MLC1 trafficking and membrane expression in astrocytes: role of caveolin-1 and phosphorylation. Neurobiol Dis 37:581-95 (2010) doi:10.1016/j.nbd.2009.11.008
